Category: Parotid gland
Organism: Homo sapiens
Source: UniProt tissue, tissue

Members (4):
CST2, CST5, MUC7, PLK5